MNXR161143: Phospholipid: diacylglycerol acyltransferase (20:5(5Z,8Z,11Z,14Z,17Z)/20:5(5Z,8Z,11Z,14Z,17Z)/18:3(6Z,9Z,12Z))

Reaction: 1,2-Diacyl-sn-glycerol(20:5(5Z,8Z,11Z,14Z,17Z)/20:5(5Z,8Z,11Z,14Z,17Z)) (MNXM1091561) + Phosphatidylethanolamine(18:2(9Z,12Z)/18:3(6Z,9Z,12Z)) (MNXM1093894) = 1-18:2(9Z,12Z)-2-lysophosphatidylethanolamine (MNXM1091656) + Triacylglycerol (20:5(5Z,8Z,11Z,14Z,17Z)/20:5(5Z,8Z,11Z,14Z,17Z)/18:3(6Z,9Z,12Z)) (MNXM1094230)
Not balanced or not checked.
Compounds:
- 1,2-Diacyl-sn-glycerol(20:5(5Z,8Z,11Z,14Z,17Z)/20:5(5Z,8Z,11Z,14Z,17Z)) (MNXM1091561; biggM:12dgr205n3)
- Phosphatidylethanolamine(18:2(9Z,12Z)/18:3(6Z,9Z,12Z)) (MNXM1093894; biggM:pe182n6183n6)
- 1-18:2(9Z,12Z)-2-lysophosphatidylethanolamine (MNXM1091656; biggM:1agpe182)
- Triacylglycerol (20:5(5Z,8Z,11Z,14Z,17Z)/20:5(5Z,8Z,11Z,14Z,17Z)/18:3(6Z,9Z,12Z)) (MNXM1094230; biggM:tag205n3205n3183n6)

The same reaction in each source database:
- BiGG PLDAGAT_EPA_EPA_GLNA_PE_13_c (Phospholipid: diacylglycerol acyltransferase (20:5(5Z,8Z,11Z,14Z,17Z)/20:5(5Z,8Z,11Z,14Z,17Z)/18:3(6Z,9Z,12Z))): 1-18:2(9Z,12Z)-2-lysophosphatidylethanolamine + Triacylglycerol (20:5(5Z,8Z,11Z,14Z,17Z)/20:5(5Z,8Z,11Z,14Z,17Z)/18:3(6Z,9Z,12Z)) = 1,2-Diacyl-sn-glycerol(20:5(5Z,8Z,11Z,14Z,17Z)/20:5(5Z,8Z,11Z,14Z,17Z)) + Phosphatidylethanolamine(18:2(9Z,12Z)/18:3(6Z,9Z,12Z))
